Pex12 (MGI:MGI:2144177)
Organism: Mus musculus
Type: Gene Ontology causal activity model

Other statements:
- Pex12 (located in peroxisome) [sequence orthology: GO_REF:0000008]